Organism: Burkholderia ambifaria (strain ATCC BAA-244 / DSM 16087 / CCUG 44356 / LMG 19182 / AMMD) (Burkholderia cepacia (strain AMMD))

Member: Phosphatidylglycerol--prolipoprotein diacylglyceryl transferase, gene lgt (Bamb_2509), UniProt Q0BCQ8, EC 2.5.1.145
  L-cysteinyl-[prolipoprotein] + a 1,2-diacyl-sn-glycero-3-phospho-(1'-sn-glycerol) = an S-1,2-diacyl-sn-glyceryl-L-cysteinyl-[prolipoprotein] + sn-glycerol 1-phosphate + H(+) [RHEA:56712]
  Location: Cell inner membrane; Multi-pass membrane protein
  Evidence for the pathway: by sequence model

Pathway: lipoprotein biosynthesis (diacylglyceryl transfer) (protein modification) in Burkholderia ambifaria (strain ATCC BAA-244 / DSM 16087 / CCUG 44356 / LMG 19182 / AMMD) (Burkholderia cepacia (strain AMMD)).
